Pathway: L-asparagine biosynthesis
Organism: Streptococcus pyogenes serotype M12 (strain MGAS2096)

Class: Amino-acid biosynthesis

Sub-pathway: L-asparagine from L-aspartate (ammonia route)
Step 1 of 1: Aspartate--ammonia ligase, gene asnA (MGAS2096_Spy1288), UniProt Q1JAR8, EC 6.3.1.1
  L-aspartate + NH4(+) + ATP = L-asparagine + AMP + diphosphate + H(+) [RHEA:11372]
  Location: Cytoplasm
  Evidence for the pathway: by sequence model
